Pathway: L-arabinose degradation via L-ribulose
Organism: Salmonella choleraesuis (strain SC-B67)

Class: Carbohydrate degradation

Sub-pathway: D-xylulose 5-phosphate from L-arabinose (bacterial route)
Step 1 of 3: L-arabinose isomerase, gene araA (SCH_0096), UniProt Q57TF9, EC 5.3.1.4
  beta-L-arabinopyranose = L-ribulose [RHEA:14821]
  Cofactors: Mn(2+)
  Function: Catalyzes the conversion of L-arabinose to L-ribulose.
  Evidence for the pathway: by sequence model
